Cyclin-dependent kinase 6 (gene CDK6, UniProt A4D1G0, HMDBP09513, locus 7q21-q22); also called SubName: HCG19542, SubName: cDNA, FLJ94044, Homo sapiens cyclin-dependent kinase 6 (CDK6), mRNA

Organism: Homo sapiens
Type: enzyme
EC: 2.7.11.22
General function: Involved in protein kinase activity
Domains: Pkinase (PF00069)

Associated metabolites
Adenosine triphosphate; ADP

Gene Ontology
Function: catalytic activity; protein serine/threonine kinase activity; protein kinase activity; atp binding; adenyl nucleotide binding; binding; transferase activity; transferase activity, transferring phosphorus-containing groups; kinase activity; nucleoside binding; purine nucleoside binding; adenyl ribonucleotide binding
Process: cellular metabolic process; phosphorus metabolic process; phosphate metabolic process; phosphorylation; protein amino acid phosphorylation; metabolic process

References
PMID 12690205, PMID 11181995